Caption: (A) Representative bromocyclic natural products. (B) Putative biosynthetic pathway for the biosynthesis of two related natural products involving several discrete bromocyclization steps. (C) Our previous work on a stereospecific bromopolyene cyclization and that accomplished in this report.
Paper: Enantiospecific Solvolytic Functionalization of Bromochlorides. Alexander J. Burckle, et al. J Am Chem Soc. 2017 Sep 27;139(38):13562-13569. PMC5987033, F1
Pathway figure: Representative bromocyclic natural products
